Menaquinone biosynthesis in Halobacterium salinarum (strain ATCC 700922 / JCM 11081 / NRC-1) (Halobacterium halobium)

Class: Quinol/quinone metabolism

Member: 2-succinyl-5-enolpyruvyl-6-hydroxy-3-cyclohexene-1-carboxylate synthase, gene menD (VNG_1081G), UniProt Q9HQN3, EC 2.2.1.9
  isochorismate + 2-oxoglutarate + H(+) = 5-enolpyruvoyl-6-hydroxy-2-succinyl-cyclohex-3-ene-1-carboxylate + CO2 [RHEA:25593]
  Cofactors: Mg(2+), Mn(2+), thiamine diphosphate
  Function: Catalyzes the thiamine diphosphate-dependent decarboxylation of 2-oxoglutarate and the subsequent addition of the resulting succinic semialdehyde-thiamine pyrophosphate anion to isochorismate to yield 2-succinyl-5-enolpyruvyl-6-hydroxy-3-cyclohexene-1-carboxylate (SEPHCHC).
  Evidence for the pathway: by sequence model
